# Antibiotics-resistant lactic acid bacteriae
KEGG drug D04345
Also called: Antibiophilus (TN); Biofermin R (TN)

[Properties]
Source: Enterococcus faecalis, Enterococcus faecium, Lactobacillus acidophilus, Bifidobacterium

[Efficacy]
Intestinal regulator

[Classification]
Anatomical Therapeutic Chemical (ATC) classification > A ALIMENTARY TRACT AND METABOLISM > A07 ANTIDIARRHEALS, INTESTINAL ANTIINFLAMMATORY/ANTIINFECTIVE AGENTS > A07F ANTIDIARRHEAL MICROORGANISMS > A07FA Antidiarrheal microorganisms > A07FA01 Lactic acid producing organisms
Therapeutic category of drugs in Japan > 2  Agents affecting individual organs > 23  Digestive organ agents > 231  Antidiarrheals, intestinal regulators > 2316  Probiotics
Classification of Japanese OTC drugs > Agents for digestive organs > 12 Intestinal regulators
Risk category of Japanese OTC drugs > Third-class OTC drugs > Inorganic and organic chemicals > Lacb

[Comment]
Therapeutic category: 2316
ATC code: A07FA01
Chemical structure group: DG00101
Product (DG00101): D04345<JP>

[Cross-references]
PubChem: 17398066
